# GNT1, Gnt1p (Saccharomyces cerevisiae S288c)

Lipid-related gene in the LIPID MAPS Proteome Database (LMP007468). Gene ID 854498. UniProt Q12096.

Synonyms: -
EC Number: 2.4.1.-
Function: N-acetylglucosaminyltransferase involved in the Golgi- specific modification of N-linked glycans
Function: N-acetylglucosaminyltransferase involved in the Golgi- specific modification of N-linked glycans. {ECO:0000269 PubMed:12651885}.
Ptm: N-glycosylated
Ptm: N-glycosylated. {ECO:0000269 PubMed:12651885}.
Similarity: Belongs to the GNT1 family
Similarity: Belongs to the GNT1 family. {ECO:0000305}.
Subcellular Location: Golgi apparatus membrane {ECO:0000305}; Single-pass type II membrane protein {ECO:0000305}. Vacuole membrane {ECO:0000305}; Single-pass type II membrane protein {ECO:0000305}.
Subcellular Location: Golgi apparatus membrane ; Single-pass type II membrane protein . Vacuole membrane ; Single-pass type II membrane protein .
GO function: acetylglucosaminyltransferase activity (IDA)
GO process: protein N-linked glycosylation (IMP)
GO component: Golgi medial cisterna (IDA); integral component of membrane (IEA); vacuole (IEA)
Domains: Nucleotide-diphospho-sugar transferases